phosphatidylinositol 3-phosphate
organism not stated, Comparative Toxicogenomics Database, MeSH C055525

Interactions in context:
- KCNQ2 protein binds to phosphatidylinositol 3-phosphate (PMID 34509475)
- KCNQ3 protein binds to phosphatidylinositol 3-phosphate (PMID 34509475)
